EC 3.1.1.63: 11-cis-retinyl-palmitate hydrolase

Class: Hydrolases (EC 3.-.-.-) > Acting on ester bonds (EC 3.1.-.-) > Carboxylic ester hydrolases (EC 3.1.1.-)
Reaction catalysed:
- 11-cis-retinyl hexadecanoate + H2O = 11-cis-retinol + hexadecanoate + H(+)
Rhea reactions: 11-cis-retinyl hexadecanoate + H2O = 11-cis-retinol + hexadecanoate + H(+) (RHEA:19697)
Comments:
- Activated by bile salts.
